MNXR202389: reaction in the MetaNetX namespace

Reaction: (S)-reticuline + 2-oxoglutarate + O2 = formaldehyde + (S)-6-O-demethylreticuline + CO2 + succinate
Mass and charge balanced.
Compounds:
- (S)-reticuline (MNXM1059; chebi:57873), C19H24NO4, charge 1, SMILES COC1=CC2=C(C=C1O)[C@H](CC1=CC(O)=C(OC)C=C1)[NH+](C)CC2
- 2-oxoglutarate (MNXM1368744; chebi:16810), C5H4O5, charge -2, SMILES O=C([O-])CCC(=O)C(=O)[O-]
- O2 (MNXM735438; chebi:15379), O2, charge 0, SMILES O=O
- formaldehyde (MNXM1364673; chebi:16842), CH2O, charge 0, SMILES [H]C([H])=O
- (S)-6-O-demethylreticuline (MNXM1378834; chebi:194502), C18H22NO4, charge 1, SMILES COC1=C(O)C=C(C[C@H]2C3=C(C=C(O)C(O)=C3)CC[NH+]2C)C=C1
- CO2 (MNXM13; chebi:16526), CO2, charge 0, SMILES O=C=O
- succinate (MNXM25; chebi:30031), C4H4O4, charge -2, SMILES O=C([O-])CCC(=O)[O-]

The same reaction in each source database:
- Rhea 76027: (S)-reticuline + 2-oxoglutarate + O2 = (S)-6-O-demethylreticuline + formaldehyde + succinate + CO2
